Camphorquinone
KEGG compound C14515

## Properties
  Formula: C10H14O2
  Exact mass: 166.0994
  Mol weight: 166.22

## Classification
  Lipids > PR  Prenol lipids > PR01 Isoprenoids > PR0102 C10 isoprenoids (monoterpenes) > PR010212 Bicyclic monoterpenoids

## Cross-references
  CAS: 465-29-2
  PubChem: 17395515
  ChEBI: 34607
  LIPIDMAPS: LMPR0102120030
  J-GLOBAL: J21.186I
